lcp1 (ZFIN:ZDB-GENE-991213-5)
GO-CAM causal activity model. Organism: Danio rerio.

Other statements:
- lcp1 (located in cytoplasm) [direct assay: PMID 19097072]